Selenium <=> Selenate
KEGG reaction R03603

## Equation
Selenium <=> Selenate

## Compounds
Selenium (C01529, Se)
Selenate (C05697, H2SeO4)

## Comment
incomplete reaction (unidentified electron-acceptor)
